Curated chemical-gene interactions, Comparative Toxicogenomics Database
Organism: Bos taurus

The compound results in decreased expression of protein:
- SLC11A2, SLC40A1 (PMID 20105537)

The compound results in increased expression of mRNA:
- HAMP (PMID 20105537)

Interactions in context:
- the compound promotes the reaction [[HAMP protein binds to and results in increased degradation of SLC40A1 protein] which results in decreased uptake of the compound] (PMID 20105537)
- [the compound results in decreased expression of SLC11A2 protein] which results in decreased transport of Manganese (PMID 20105537)
- [the compound results in decreased expression of SLC11A2 protein] which results in decreased uptake of the compound (PMID 20105537)

Compound: Iron, Dietary (MeSH D019266)
